CD55
Organism: Homo sapiens
Protein name: Complement decay-accelerating factor

Receptors in cell-cell communication lists:
1. ADGRE5 (Adhesion G protein-coupled receptor E5): listed by Baccin 2019 (via LIANA), CellChatDB v2, CellPhoneDB v5, CellTalkDB, Cellinker (via LIANA), ConnectomeDB2025, HPMR (via LIANA), LIANA consensus, LRdb, NicheNet v2, OmniPath ligrecextra, connectomeDB2020; ADGRE signalling; cell-cell contact; ligand-receptor; plasma membrane; secreted ligand; stimulation; PMID 31462748, 11297558, 12417446, 10540231, 9064337, 33992645
2. CR1 (Complement receptor type 1): listed by CellTalkDB, Cellinker (via LIANA), LIANA consensus, LRdb, NicheNet v2, OmniPath ligrecextra, Ramilowski 2015, iTALK; literature supported; PMID 11694537
3. ADGRE2 (Adhesion G protein-coupled receptor E2): listed by CellTalkDB, LIANA consensus, LRdb, NicheNet v2, OmniPath ligrecextra; PMID 9064337
4. CD97: listed by Ramilowski 2015, iTALK; literature supported
5. EMR2: listed by Ramilowski 2015, iTALK; putative